Organism: Homo sapiens
Source: Surfaceome, subclasses

Members (3):
1. ABCG2, ABCG4, ABCG5

Category: ABCG;Active_transporters